Ligand: [125I][Tyr26]galanin (human)
Type: peptide

Targets:
GAL1 receptor [GALR1] (agonist; pKd 7.8; human; Low affinity receptors; PMID 9808667)
GAL1 receptor [GALR1] (agonist; pKd 10.3; human; High affinity receptors; PMID 9808667)
GAL2 receptor [Galr2] (agonist; pKd 9.2; rat; PMID 9281594)
GAL2 receptor [GALR2] (agonist; pKd 9.5-9.6; human; PMID 9480833, 9832121)
GAL2 receptor [Galr2] (agonist; pKd 9.3; mouse; PMID 9832122)